# Targets of MET4

Organism: Saccharomyces cerevisiae S288C
Source: Saccharomyces Genome Database

Targets (333):
- SNR47 (snR47), ncRNA: chromatin immunoprecipitation-chip
- YNCK0011C (tV(AAC)K1), tRNA-Val: chromatin immunoprecipitation-chip
- EFB1 (YAL003W), translation elongation factor 1 subunit beta: chromatin immunoprecipitation-chip
- SSA1 (YAL005C), Hsp70 family ATPase SSA1: chromatin immunoprecipitation-chip
- CYS3 (YAL012W), cystathionine gamma-lyase CYS3: chromatin immunoprecipitation-chip
- SYN8 (YAL014C), syntaxin: chromatin immunoprecipitation-chip
- CLN3 (YAL040C), cyclin CLN3: chromatin immunoprecipitation-chip
- FLC2 (YAL053W), flavin adenine dinucleotide transporter FLC2: chromatin immunoprecipitation-chip
- ACS1 (YAL054C), acetate--CoA ligase 1: chromatin immunoprecipitation-chip
- BDH2 (YAL061W), putative dehydrogenase BDH2: chromatin immunoprecipitation-chip
- GDH3 (YAL062W), glutamate dehydrogenase (NADP(+)) GDH3: chromatin immunoprecipitation-chip
- SEO1 (YAL067C), putative permease SEO1: chromatin immunoprecipitation-chip
- YAT1 (YAR035W), carnitine O-acetyltransferase YAT1: chromatin immunoprecipitation-chip
- RRT1 (YBL048W), Rrt1p: chromatin immunoprecipitation-chip
- MOH1 (YBL049W), Moh1p: chromatin immunoprecipitation-chip
- DSF2 (YBR007C), Dsf2p: chromatin immunoprecipitation-chip
- IPP1 (YBR011C), inorganic diphosphatase IPP1: chromatin immunoprecipitation-chip
- GAL10 (YBR019C), bifunctional UDP-glucose 4-epimerase/aldose 1-epimerase: chromatin immunoprecipitation-chip
- GAL1 (YBR020W), galactokinase: chromatin immunoprecipitation-chip
- POA1 (YBR022W), ADP-ribose 1''-phosphate phosphatase: chromatin immunoprecipitation-chip
- HSP26 (YBR072W), chaperone protein HSP26: chromatin immunoprecipitation-chip
- AIM3 (YBR108W), Aim3p: chromatin immunoprecipitation-chip
- MET8 (YBR213W), bifunctional precorrin-2 dehydrogenase/sirohydrochlorin ferrochelatase MET8: chromatin immunoprecipitation-chip
- VBA2 (YBR293W), Vba2p: chromatin immunoprecipitation-chip
- SUL1 (YBR294W), sulfate permease: chromatin immunoprecipitation-chip
- PHO89 (YBR296C), Pho89p: chromatin immunoprecipitation-chip
- KCC4 (YCL024W), serine/threonine protein kinase: chromatin immunoprecipitation-chip
- AGP1 (YCL025C), amino acid transporter AGP1: chromatin immunoprecipitation-chip
- CIT2 (YCR005C), citrate (Si)-synthase CIT2: chromatin immunoprecipitation-chip
- PGK1 (YCR012W), phosphoglycerate kinase: chromatin immunoprecipitation-chip
- BUD23 (YCR047C), 18S rRNA (guanine1575-N7)-methyltransferase: chromatin immunoprecipitation-chip
- ARE1 (YCR048W), sterol acyltransferase: chromatin immunoprecipitation-chip
- GIT1 (YCR098C), Git1p: chromatin immunoprecipitation-chip
- STP4 (YDL048C), Stp4p: chromatin immunoprecipitation-chip
- KNH1 (YDL049C), Knh1p: chromatin immunoprecipitation-chip
- USO1 (YDL058W), Uso1p: chromatin immunoprecipitation-chip
- RAD59 (YDL059C), Rad59p: chromatin immunoprecipitation-chip
- YDL124W, aldo-keto reductase superfamily protein: chromatin immunoprecipitation-chip
- HNT1 (YDL125C), adenosine 5'-monophosphoramidase: chromatin immunoprecipitation-chip
- GLT1 (YDL171C), glutamate synthase (NADH): chromatin immunoprecipitation-chip
- AIT1 (YDL180W), Ait1p: chromatin immunoprecipitation-chip
- GGC1 (YDL198C), Ggc1p: chromatin immunoprecipitation-chip
- YDR010C, uncharacterized protein: chromatin immunoprecipitation-chip
- SNQ2 (YDR011W), ATP-binding cassette transporter SNQ2: chromatin immunoprecipitation-chip
- ENA1 (YDR040C), Na(+)/Li(+)-exporting P-type ATPase ENA1: chromatin immunoprecipitation-chip
- RSM10 (YDR041W), mitochondrial 37S ribosomal protein uS10m RSM10: chromatin immunoprecipitation-chip
- BAP3 (YDR046C), amino acid transporter BAP3: chromatin immunoprecipitation-chip
- HEM12 (YDR047W), uroporphyrinogen decarboxylase HEM12: chromatin immunoprecipitation-chip
- CDC34 (YDR054C), SCF E2 ubiquitin-protein ligase catalytic subunit CDC34: chromatin immunoprecipitation-chip
- PST1 (YDR055W), Pst1p: chromatin immunoprecipitation-chip
- IPT1 (YDR072C), inositolphosphotransferase: chromatin immunoprecipitation-chip
- SNF11 (YDR073W), Snf11p: chromatin immunoprecipitation-chip
- YDR095C: chromatin immunoprecipitation-chip
- GIS1 (YDR096W), histone demethylase GIS1: chromatin immunoprecipitation-chip
- ALT2 (YDR111C), alanine transaminase ALT2: chromatin immunoprecipitation-chip
- STB3 (YDR169C), Stb3p: chromatin immunoprecipitation-chip
- CRF1 (YDR223W), Crf1p: chromatin immunoprecipitation-chip
- COX20 (YDR231C), Cox20p: chromatin immunoprecipitation-chip
- HEM1 (YDR232W), 5-aminolevulinate synthase: chromatin immunoprecipitation-chip
- VHS1 (YDR247W), putative serine/threonine protein kinase VHS1: chromatin immunoprecipitation-chip
- MET32 (YDR253C), Met32p: chromatin immunoprecipitation-chip
- CHL4 (YDR254W), Chl4p: chromatin immunoprecipitation-chip
- YAP6 (YDR259C), Yap6p: chromatin immunoprecipitation-chip
- YDR344C, uncharacterized protein: chromatin immunoprecipitation-chip
- PDR15 (YDR406W), ATP-binding cassette multidrug transporter PDR15: chromatin immunoprecipitation-chip
- THI74 (YDR438W), Thi74p: chromatin immunoprecipitation-chip
- STP1 (YDR463W), Stp1p: chromatin immunoprecipitation-chip
- SAM2 (YDR502C), methionine adenosyltransferase SAM2: chromatin immunoprecipitation-chip
- GNP1 (YDR508C), glutamine permease GNP1: chromatin immunoprecipitation-chip
- SMT3 (YDR510W), SUMO family protein SMT3: chromatin immunoprecipitation-chip
- SNA2 (YDR525W-A), Sna2p: chromatin immunoprecipitation-chip
- YEL008W, uncharacterized protein: chromatin immunoprecipitation-chip
- UTR5 (YEL035C), Utr5p: chromatin immunoprecipitation-chip
- IES6 (YEL044W), Ies6p: chromatin immunoprecipitation-chip
- YEL045C: chromatin immunoprecipitation-chip
- GLY1 (YEL046C), threonine aldolase GLY1: chromatin immunoprecipitation-chip
- HHY1 (YEL059W), Hhy1p: chromatin immunoprecipitation-chip
- PRB1 (YEL060C), proteinase B: chromatin immunoprecipitation-chip
- DLD3 (YEL071W), D-lactate dehydrogenase: chromatin immunoprecipitation-chip
- RMD6 (YEL072W), Rmd6p: chromatin immunoprecipitation-chip
- SBH2 (YER019C-A), Arf family guanine nucleotide exchange factor SBH2: chromatin immunoprecipitation-chip
- ISC1 (YER019W), inositol phosphosphingolipid phospholipase: chromatin immunoprecipitation-chip
- GPA2 (YER020W), guanine nucleotide-binding protein subunit alpha: chromatin immunoprecipitation-chip
- SPO73 (YER046W), Spo73p: chromatin immunoprecipitation-chip
- HOM3 (YER052C), aspartate kinase: chromatin immunoprecipitation-chip
- PTC2 (YER089C), type 2C protein phosphatase PTC2: chromatin immunoprecipitation-chip
- MET6 (YER091C), 5-methyltetrahydropteroyltriglutamate-homocysteine S-methyltransferase: chromatin immunoprecipitation-chip
- IES5 (YER092W), Ies5p: chromatin immunoprecipitation-chip
- SCC4 (YER147C), cohesin-loading factor complex subunit SCC4: chromatin immunoprecipitation-chip
- YER152C, 2-aminoadipate transaminase: chromatin immunoprecipitation-chip
- PET122 (YER153C), Pet122p: chromatin immunoprecipitation-chip
- OXA1 (YER154W), membrane insertase OXA1: chromatin immunoprecipitation-chip
- BMH1 (YER177W), 14-3-3 family protein BMH1: chromatin immunoprecipitation-chip
- GNA1 (YFL017C), glucosamine 6-phosphate N-acetyltransferase: chromatin immunoprecipitation-chip
- LPD1 (YFL018C), dihydrolipoyl dehydrogenase: chromatin immunoprecipitation-chip
- GAT1 (YFL021W), Gat1p: chromatin immunoprecipitation-chip
- FRS2 (YFL022C), phenylalanine--tRNA ligase subunit alpha: chromatin immunoprecipitation-chip
- AGP3 (YFL055W), amino acid permease AGP3: chromatin immunoprecipitation-chip
- MET10 (YFR030W), sulfite reductase subunit alpha: chromatin immunoprecipitation-chip
- PHO4 (YFR034C), phosphate-sensing transcription factor PHO4: chromatin immunoprecipitation-chip
- RMD8 (YFR048W), Rmd8p: chromatin immunoprecipitation-chip
- BRP1 (YGL007W), Brp1p: chromatin immunoprecipitation-chip
- SRM1 (YGL097W), Ran guanyl-nucleotide exchange factor: chromatin immunoprecipitation-chip
- MET13 (YGL125W), methylenetetrahydrofolate reductase (NAD(P)H) MET13: chromatin immunoprecipitation-chip
- ATG1 (YGL180W), serine/threonine protein kinase ATG1: chromatin immunoprecipitation-chip
- STR3 (YGL184C), cystathionine beta-lyase STR3: chromatin immunoprecipitation-chip
- ADE5,7 (YGL234W), bifunctional aminoimidazole ribotide synthase/glycinamide ribotide synthase: chromatin immunoprecipitation-chip
- MTO1 (YGL236C), tRNA modification protein MTO1: chromatin immunoprecipitation-chip
- GSC2 (YGR032W), 1,3-beta-glucan synthase GSC2: chromatin immunoprecipitation-chip
- MUP1 (YGR055W), Mup1p: chromatin immunoprecipitation-chip
- ART5 (YGR068C), Art5p: chromatin immunoprecipitation-chip
- PDC6 (YGR087C), indolepyruvate decarboxylase 6: chromatin immunoprecipitation-chip
- DAM1 (YGR113W), Dam1p: chromatin immunoprecipitation-chip
- ECL1 (YGR146C), Ecl1p: chromatin immunoprecipitation-chip
- GTO1 (YGR154C), omega-class glutathione transferase: chromatin immunoprecipitation-chip
- CYS4 (YGR155W), cystathionine beta-synthase CYS4: chromatin immunoprecipitation-chip
- CHO2 (YGR157W), phosphatidylethanolamine N-methyltransferase: chromatin immunoprecipitation-chip
- RTS3 (YGR161C), Rts3p: chromatin immunoprecipitation-chip
- ADE3 (YGR204W), trifunctional formate-tetrahydrofolate ligase/methenyltetrahydrofolate cyclohydrolase/methylenetetrahydrofolate dehydrogenase ADE3: chromatin immunoprecipitation-chip
- CCH1 (YGR217W), calcium channel protein CCH1: chromatin immunoprecipitation-chip
- ENO1 (YGR254W), phosphopyruvate hydratase ENO1: chromatin immunoprecipitation-chip
- PXR1 (YGR280C), telomerase inhibitor: chromatin immunoprecipitation-chip
- YOR1 (YGR281W), ATP-binding cassette transporter YOR1: chromatin immunoprecipitation-chip
- SHU1 (YHL006C), Shu1p: chromatin immunoprecipitation-chip
- RIM4 (YHL024W), Rim4p: chromatin immunoprecipitation-chip
- MUP3 (YHL036W), Mup3p: chromatin immunoprecipitation-chip
- YHL037C, uncharacterized protein: chromatin immunoprecipitation-chip
- ERG11 (YHR007C), sterol 14-demethylase: chromatin immunoprecipitation-chip
- YHR033W, putative glutamate 5-kinase: chromatin immunoprecipitation-chip
- DOG2 (YHR043C), 2-deoxyglucose-6-phosphatase: chromatin immunoprecipitation-chip
- PCL5 (YHR071W), Pcl5p: chromatin immunoprecipitation-chip
- KSP1 (YHR082C), putative serine/threonine protein kinase KSP1: chromatin immunoprecipitation-chip
- SAM35 (YHR083W), SAM complex subunit SAM35: chromatin immunoprecipitation-chip
- PAL2 (YHR097C), Pal2p: chromatin immunoprecipitation-chip
- TRA1 (YHR099W), histone acetyltransferase TRA1: chromatin immunoprecipitation-chip
- BIG1 (YHR101C), Big1p: chromatin immunoprecipitation-chip
- KIC1 (YHR102W), putative serine/threonine protein kinase KIC1: chromatin immunoprecipitation-chip
- YHR112C, putative cystathionine beta-lyase: chromatin immunoprecipitation-chip
- APE4 (YHR113W), aspartyl aminopeptidase: chromatin immunoprecipitation-chip
- SPL2 (YHR136C), Spl2p: chromatin immunoprecipitation-chip
- ARO9 (YHR137W), aromatic-amino-acid:2-oxoglutarate transaminase: chromatin immunoprecipitation-chip
- FMO1 (YHR176W), N,N-dimethylaniline monooxygenase: chromatin immunoprecipitation-chip
- GND1 (YHR183W), phosphogluconate dehydrogenase (decarboxylating) GND1: chromatin immunoprecipitation-chip
- MET30 (YIL046W), ubiquitin-binding SDF ubiquitin ligase complex subunit MET30: chromatin immunoprecipitation-chip
- SYG1 (YIL047C), Syg1p: chromatin immunoprecipitation-chip
- YIL054W, uncharacterized protein: chromatin immunoprecipitation-chip
- YIL055C, uncharacterized protein: chromatin immunoprecipitation-chip
- VHR1 (YIL056W), Vhr1p: chromatin immunoprecipitation-chip
- SER33 (YIL074C), phosphoglycerate dehydrogenase SER33: chromatin immunoprecipitation-chip
- RHO3 (YIL118W), Rho family GTPase RHO3: chromatin immunoprecipitation-chip
- NIT1 (YIL164C), Nit1p: chromatin immunoprecipitation-chip
- YIL165C, uncharacterized protein: chromatin immunoprecipitation-chip
- SOA1 (YIL166C), Soa1p: chromatin immunoprecipitation-chip
- MET28 (YIR017C), Met28p: chromatin immunoprecipitation-chip
- YAP5 (YIR018W), Yap5p: chromatin immunoprecipitation-chip
- YIR042C, uncharacterized protein: chromatin immunoprecipitation-chip
- YJL028W, uncharacterized protein: chromatin immunoprecipitation-chip
- BNA3 (YJL060W), kynurenine--oxoglutarate transaminase: chromatin immunoprecipitation-chip
- PRY1 (YJL079C), sterol-binding protein: chromatin immunoprecipitation-chip
- LSB6 (YJL100W), 1-phosphatidylinositol 4-kinase LSB6: chromatin immunoprecipitation-chip
- GSH1 (YJL101C), glutamate--cysteine ligase: chromatin immunoprecipitation-chip
- TIM17 (YJL143W), protein transporter TIM17: chromatin immunoprecipitation-chip
- CIS3 (YJL158C), Cis3p: chromatin immunoprecipitation-chip
- PEX2 (YJL210W), ubiquitin-protein ligase peroxin 2: chromatin immunoprecipitation-chip
- OPT1 (YJL212C), oligopeptide transporter OPT1: chromatin immunoprecipitation-chip
- MET3 (YJR010W), sulfate adenylyltransferase: chromatin immunoprecipitation-chip
- SFC1 (YJR095W), Sfc1p: chromatin immunoprecipitation-chip
- RSM7 (YJR113C), mitochondrial 37S ribosomal protein uS7m RSM7: chromatin immunoprecipitation-chip
- YJR115W, uncharacterized protein: chromatin immunoprecipitation-chip
- JHD2 (YJR119C), histone demethylase: chromatin immunoprecipitation-chip
- DMO1 (YJR120W), Dmo1p: chromatin immunoprecipitation-chip
- MET5 (YJR137C), sulfite reductase (NADPH) subunit beta: chromatin immunoprecipitation-chip
- IML1 (YJR138W), GTPase-activating protein IML1: chromatin immunoprecipitation-chip
- HOM6 (YJR139C), homoserine dehydrogenase: chromatin immunoprecipitation-chip
- RPS4A (YJR145C), 40S ribosomal protein eS4 RPS4A: chromatin immunoprecipitation-chip
- YJR146W, uncharacterized protein: chromatin immunoprecipitation-chip
- HMS2 (YJR147W), Hms2p: chromatin immunoprecipitation-chip
- MET14 (YKL001C), adenylyl-sulfate kinase: chromatin immunoprecipitation-chip
- CAP1 (YKL007W), Cap1p: chromatin immunoprecipitation-chip
- LAC1 (YKL008C), sphingosine N-acyltransferase LAC1: chromatin immunoprecipitation-chip
- MSN4 (YKL062W), stress-responsive transcriptional activator MSN4: chromatin immunoprecipitation-chip
- YJU3 (YKL094W), acylglycerol lipase: chromatin immunoprecipitation-chip
- CWP1 (YKL096W), Cwp1p: chromatin immunoprecipitation-chip
- MTC2 (YKL098W), Mtc2p: chromatin immunoprecipitation-chip
- HAP4 (YKL109W), transcription factor HAP4: chromatin immunoprecipitation-chip
- RRN3 (YKL125W), rDNA-binding RNA polymerase I transcriptional factor: chromatin immunoprecipitation-chip
- MYO3 (YKL129C), myosin 3: chromatin immunoprecipitation-chip
- GPM1 (YKL152C), phosphoglycerate mutase GPM1: chromatin immunoprecipitation-chip
- KDX1 (YKL161C), putative protein kinase KDX1: chromatin immunoprecipitation-chip
- FAS1 (YKL182W), tetrafunctional fatty acid synthase subunit FAS1: chromatin immunoprecipitation-chip
- MNN4 (YKL201C), Mnn4p: chromatin immunoprecipitation-chip
- YKR040C: chromatin immunoprecipitation-chip
- UTH1 (YKR042W), SUN family protein UTH1: chromatin immunoprecipitation-chip
- PTR2 (YKR093W), Ptr2p: chromatin immunoprecipitation-chip
- PSR1 (YLL010C), phosphatase: chromatin immunoprecipitation-chip
- YEH1 (YLL012W), sterol esterase: chromatin immunoprecipitation-chip
- PUF3 (YLL013C), mRNA-binding protein PUF3: chromatin immunoprecipitation-chip
- YCT1 (YLL055W), Yct1p: chromatin immunoprecipitation-chip
- JLP1 (YLL057C), sulfonate dioxygenase: chromatin immunoprecipitation-chip
- HSU1 (YLL058W), cystathionine gamma-synthase: chromatin immunoprecipitation-chip
- YLL059C: chromatin immunoprecipitation-chip
- MMP1 (YLL061W), S-methylmethionine permease MMP1: chromatin immunoprecipitation-chip
- MHT1 (YLL062C), S-adenosylmethionine-homocysteine S-methyltransferase MHT1: chromatin immunoprecipitation-chip
- SMF3 (YLR034C), putative divalent metal ion transporter SMF3: chromatin immunoprecipitation-chip
- GAL2 (YLR081W), galactose permease GAL2: chromatin immunoprecipitation-chip
- SUL2 (YLR092W), sulfate permease: chromatin immunoprecipitation-chip
- YLR112W, uncharacterized protein: chromatin immunoprecipitation-chip
- AVL9 (YLR114C), Avl9p: chromatin immunoprecipitation-chip
- CFT2 (YLR115W), cleavage polyadenylation factor subunit CFT2: chromatin immunoprecipitation-chip
- YPS3 (YLR121C), aspartyl protease: chromatin immunoprecipitation-chip
- TIS11 (YLR136C), Tis11p: chromatin immunoprecipitation-chip
- RKM5 (YLR137W), S-adenosylmethionine-dependent methyltransferase: chromatin immunoprecipitation-chip
- RRN5 (YLR141W), Rrn5p: chromatin immunoprecipitation-chip
- YLR179C, uncharacterized protein: chromatin immunoprecipitation-chip
- SAM1 (YLR180W), methionine adenosyltransferase SAM1: chromatin immunoprecipitation-chip
- YLR235C: chromatin immunoprecipitation-chip
- YLR236C, uncharacterized protein: chromatin immunoprecipitation-chip
- THI7 (YLR237W), thiamine transporter THI7: chromatin immunoprecipitation-chip
- CSC1 (YLR241W), Csc1p: chromatin immunoprecipitation-chip
- PDR8 (YLR266C), Pdr8p: chromatin immunoprecipitation-chip
- BOP2 (YLR267W), Bop2p: chromatin immunoprecipitation-chip
- RSO55 (YLR281C), Rso55p: chromatin immunoprecipitation-chip
- HRI1 (YLR301W), Hri1p: chromatin immunoprecipitation-chip
- MET17 (YLR303W), bifunctional cysteine synthase/O-acetylhomoserine aminocarboxypropyltransferase MET17: chromatin immunoprecipitation-chip
- TMA10 (YLR327C), Tma10p: chromatin immunoprecipitation-chip
- CYB2 (YML054C), L-lactate dehydrogenase (cytochrome): chromatin immunoprecipitation-chip
- TSL1 (YML100W), trehalose 6-phosphate synthase/phosphatase complex subunit: chromatin immunoprecipitation-chip
- CUE4 (YML101C), Cue4p: chromatin immunoprecipitation-chip
- YML101C-A: chromatin immunoprecipitation-chip
- PML39 (YML107C), Pml39p: chromatin immunoprecipitation-chip
- GTR1 (YML121W), Rag GTPase GTR1: chromatin immunoprecipitation-chip
- YML122C, uncharacterized protein: chromatin immunoprecipitation-chip
- PLB1 (YMR008C), lysophospholipase: chromatin immunoprecipitation-chip
- ADI1 (YMR009W), acireductone dioxygenase (Ni2+-requiring): chromatin immunoprecipitation-chip
- HXT2 (YMR011W), hexose transporter HXT2: chromatin immunoprecipitation-chip
- MSN2 (YMR037C), stress-responsive transcriptional activator MSN2: chromatin immunoprecipitation-chip
- MOT3 (YMR070W), Mot3p: chromatin immunoprecipitation-chip
- GID8 (YMR135C), glucose-induced degradation complex subunit GID8: chromatin immunoprecipitation-chip
- GAT2 (YMR136W), Gat2p: chromatin immunoprecipitation-chip
- HOR7 (YMR251W-A), Hor7p: chromatin immunoprecipitation-chip
- YMR254C, uncharacterized protein: chromatin immunoprecipitation-chip
- GFD1 (YMR255W), Gfd1p: chromatin immunoprecipitation-chip
- BUL1 (YMR275C), ubiquitin-ubiquitin ligase BUL1: chromatin immunoprecipitation-chip
- DSK2 (YMR276W), ubiquitin domain-containing protein DSK2: chromatin immunoprecipitation-chip
- HEF3 (YNL014W), translation elongation factor EF-3: chromatin immunoprecipitation-chip
- KTR5 (YNL029C), putative mannosyltransferase: chromatin immunoprecipitation-chip
- NCE103 (YNL036W), carbonate dehydratase NCE103: chromatin immunoprecipitation-chip
- IDH1 (YNL037C), isocitrate dehydrogenase (NAD(+)) IDH1: chromatin immunoprecipitation-chip
- RAS2 (YNL098C), Ras family GTPase RAS2: chromatin immunoprecipitation-chip
- MET4 (YNL103W), Met4p: chromatin immunoprecipitation-chip
- LEU4 (YNL104C), 2-isopropylmalate synthase LEU4: chromatin immunoprecipitation-chip
- MPF1 (YNL144C), Mpf1p: chromatin immunoprecipitation-chip
- YGP1 (YNL160W), Ygp1p: chromatin immunoprecipitation-chip
- DUG3 (YNL191W), glutamine amidotransferase subunit DUG3: chromatin immunoprecipitation-chip
- YNL208W, uncharacterized protein: chromatin immunoprecipitation-chip
- ADE12 (YNL220W), adenylosuccinate synthase: chromatin immunoprecipitation-chip
- POP1 (YNL221C), ribonuclease P/MRP protein subunit POP1: chromatin immunoprecipitation-chip
- PDR16 (YNL231C), phosphatidylinositol transporter: chromatin immunoprecipitation-chip
- ZWF1 (YNL241C), glucose-6-phosphate dehydrogenase: chromatin immunoprecipitation-chip
- MPA43 (YNL249C), Mpa43p: chromatin immunoprecipitation-chip
- FOL1 (YNL256W), trifunctional dihydropteroate synthetase/dihydrohydroxymethylpterin pyrophosphokinase/dihydroneopterin aldolase FOL1: chromatin immunoprecipitation-chip
- SIP3 (YNL257C), Sip3p: chromatin immunoprecipitation-chip
- MET2 (YNL277W), homoserine O-acetyltransferase: chromatin immunoprecipitation-chip
- YNL277W-A, uncharacterized protein: chromatin immunoprecipitation-chip
- CAF120 (YNL278W), Caf120p: chromatin immunoprecipitation-chip
- SOL1 (YNR034W), Sol1p: chromatin immunoprecipitation-chip
- MRX15 (YNR040W), Mrx15p: chromatin immunoprecipitation-chip
- PLB3 (YOL011W), lysophospholipase: chromatin immunoprecipitation-chip
- HTZ1 (YOL012C), histone H2AZ: chromatin immunoprecipitation-chip
- DDR2 (YOL052C-A), Ddr2p: chromatin immunoprecipitation-chip
- MET22 (YOL064C), 3'(2'),5'-bisphosphate nucleotidase: chromatin immunoprecipitation-chip
- SHR5 (YOL110W), Shr5p: chromatin immunoprecipitation-chip
- MDY2 (YOL111C), Mdy2p: chromatin immunoprecipitation-chip
- YOL162W, uncharacterized protein: chromatin immunoprecipitation-chip
- YOL163W, uncharacterized protein: chromatin immunoprecipitation-chip
- BDS1 (YOL164W), sulfuric ester hydrolase: chromatin immunoprecipitation-chip
- CRS5 (YOR031W), pseudo: chromatin immunoprecipitation-chip
- HMS1 (YOR032C), Hms1p: chromatin immunoprecipitation-chip
- AKR2 (YOR034C), putative palmitoyltransferase AKR2: chromatin immunoprecipitation-chip
- VHS3 (YOR054C), phosphopantothenoylcysteine decarboxylase complex subunit VHS3: chromatin immunoprecipitation-chip
- OST3 (YOR085W), dolichyl-diphosphooligosaccharide--protein glycotransferase OST3: chromatin immunoprecipitation-chip
- ORT1 (YOR130C), Ort1p: chromatin immunoprecipitation-chip
- SFL1 (YOR140W), Sfl1p: chromatin immunoprecipitation-chip
- PDR5 (YOR153W), ATP-binding cassette multidrug transporter PDR5: chromatin immunoprecipitation-chip
- YRR1 (YOR162C), Yrr1p: chromatin immunoprecipitation-chip
- DDP1 (YOR163W), polyphosphatase DDP1: chromatin immunoprecipitation-chip
- GAC1 (YOR178C), protein phosphatase regulator GAC1: chromatin immunoprecipitation-chip
- WTM1 (YOR230W), transcriptional modulator: chromatin immunoprecipitation-chip
- YOR302W, uncharacterized protein: chromatin immunoprecipitation-chip
- CPA1 (YOR303W), carbamoyl-phosphate synthase (glutamine-hydrolyzing) CPA1: chromatin immunoprecipitation-chip
- MCH5 (YOR306C), riboflavin transporter: chromatin immunoprecipitation-chip
- COT1 (YOR316C), metal cation transporter COT1: chromatin immunoprecipitation-chip
- PDR10 (YOR328W), ATP-binding cassette multidrug transporter PDR10: chromatin immunoprecipitation-chip
- TYE7 (YOR344C), Tye7p: chromatin immunoprecipitation-chip
- PUT4 (YOR348C), proline permease PUT4: chromatin immunoprecipitation-chip
- CIN1 (YOR349W), Cin1p: chromatin immunoprecipitation-chip
- AMF1 (YOR378W), Amf1p: chromatin immunoprecipitation-chip
- CHL1 (YPL008W), DNA helicase: chromatin immunoprecipitation-chip
- SWI1 (YPL016W), Swi1p: chromatin immunoprecipitation-chip
- IRC15 (YPL017C), Irc15p: chromatin immunoprecipitation-chip
- CTF19 (YPL018W), Ctf19p: chromatin immunoprecipitation-chip
- VTC3 (YPL019C), vacuolar transporter chaperone: chromatin immunoprecipitation-chip
- YPL025C: chromatin immunoprecipitation-chip
- MET31 (YPL038W), Met31p: chromatin immunoprecipitation-chip
- OAZ1 (YPL052W), Oaz1p: chromatin immunoprecipitation-chip
- KTR6 (YPL053C), putative mannosyltransferase: chromatin immunoprecipitation-chip
- LEE1 (YPL054W), Lee1p: chromatin immunoprecipitation-chip
- LGE1 (YPL055C), Lge1p: chromatin immunoprecipitation-chip
- LCL1 (YPL056C), Lcl1p: chromatin immunoprecipitation-chip
- YPL062W, uncharacterized protein: chromatin immunoprecipitation-chip
- YPL068C, uncharacterized protein: chromatin immunoprecipitation-chip
- ISU1 (YPL135W), iron-binding protein ISU1: chromatin immunoprecipitation-chip
- GIP3 (YPL137C), protein phosphatase regulator GIP3: chromatin immunoprecipitation-chip
- CUP9 (YPL177C), Cup9p: chromatin immunoprecipitation-chip
- FMP40 (YPL222W), Fmp40p: chromatin immunoprecipitation-chip
- GRE1 (YPL223C), Gre1p: chromatin immunoprecipitation-chip
- HUT1 (YPL244C), UDP-galactose transporter HUT1: chromatin immunoprecipitation-chip
- ATG41 (YPL250C), Atg41p: chromatin immunoprecipitation-chip
- SAM3 (YPL274W), bifunctional polyamine/amino acid permease SAM3: chromatin immunoprecipitation-chip
- GLN1 (YPR035W), glutamate--ammonia ligase: chromatin immunoprecipitation-chip
- IRC16 (YPR038W), Irc16p: chromatin immunoprecipitation-chip
- YPR039W: chromatin immunoprecipitation-chip
- TIP41 (YPR040W), Tip41p: chromatin immunoprecipitation-chip
- FCY1 (YPR062W), cytosine deaminase: chromatin immunoprecipitation-chip
- ROX1 (YPR065W), Rox1p: chromatin immunoprecipitation-chip
- RGC1 (YPR115W), Rgc1p: chromatin immunoprecipitation-chip
- YPR150W: chromatin immunoprecipitation-chip
- URN1 (YPR152C), Urn1p: chromatin immunoprecipitation-chip
- MAY24 (YPR153W), May24p: chromatin immunoprecipitation-chip
- CUR1 (YPR158W), Cur1p: chromatin immunoprecipitation-chip
- MET16 (YPR167C), phosphoadenylyl-sulfate reductase (thioredoxin): chromatin immunoprecipitation-chip
- NUT2 (YPR168W), mediator complex subunit NUT2: chromatin immunoprecipitation-chip
- OPT2 (YPR194C), Opt2p: chromatin immunoprecipitation-chip

Regulator gene: YNL103W, Met4p
